RAD52: pathway-derived functional interactions
Reactome functional interaction network. Organism: Homo sapiens.

RAD52 inhibits (-) [inhibition, same complex, shared input] MRE11, NBN, RAD50, RBBP8.
RAD52 inhibits (-) [inhibition] FEN1, PARP1, POLQ.
RAD52 is acted on by [catalysis, shared input] SUMO1, UBE2I.
RAD52 is acted on by [catalysis] ABL1, ERCC1, ERCC4.
RAD52 is functionally linked, without direction, to [same complex, shared input] ATM, ATR, ATRIP, BARD1, BLM, BRCA1, BRIP1, DNA2, EXO1, HUS1, KAT5, RAD1, RAD17, RAD51, RAD9A, RAD9B, RFC2, RFC3, RFC4, RFC5, RHNO1, RMI1, RMI2, RPA1, RPA2, RPA3, TOP3A, TOPBP1, WRN.
RAD52 is functionally linked, without direction, to [same reaction] BRCA2.